Reaction catalysed:
- 2-amino-6-acetyl-3,7,8,9-tetrahydro-3H-pyrimido[4,5-b][1,4]diazepin-4-one + glutathione disulfide + H2O = 6-pyruvoyl-5,6,7,8-tetrahydropterin + 2 glutathione
Rhea reactions: 2-amino-6-acetyl-3,7,8,9-tetrahydro-3H-pyrimido[4,5-b][1,4]diazepin-4-one + glutathione disulfide + H2O = 6-pyruvoyl-5,6,7,8-tetrahydropterin + 2 glutathione (RHEA:10720)

Swiss-Prot proteins (1 in 1 organisms):
- Drosophila melanogaster (Fruit fly): se (Q9VSL3)

This is EC 1.5.4.1, pyrimidodiazepine synthase.
Class: Oxidoreductases (EC 1.-.-.-) > Acting on the CH-NH group of donors (EC 1.5.-.-) > With a disulfide as acceptor (EC 1.5.4.-)
Comments:
- In the reverse direction of reaction, the reduction of 6-pyruvoyl-tetrahydropterin is accompanied by the opening of the 6-membered pyrazine ring and the formation of the 7-membered diazepine ring.
- The pyrimidodiazepine involved is an acetyldihydro derivative.
- Involved in the formation of the eye pigment drosopterin in Drosophila melanogaster.
